# Butanediol dehydrogenase, BDH1 complex
Organism: Saccharomyces cerevisiae S288C
Complex Portal accession: CPX-26742
Also called: BDH complex
Assembly: Homodimer

NAD-dependent (R,R)-butanediol dehydrogenase. Catalyzes the oxidation of (R,R)-butane-2,3-diol to (3R)-acetoin, meso-butanediol to (3S)-acetoin, and the reduction of acetoin to 2,3-butanediol. BDH1 enables the use of 2,3-butanediol as an aerobic carbon source and is induced when glucose levels are depleted. Under respirofermentative conditions, acetoin and 2,3-butanediol production by BDH1 is elevated compared to anaerobic conditions. Control of BDH1 expression influences the balance between acetoin and 2,3-butanediol, potentially affecting the flavor and aroma of wine produced by industrial yeast strains. Deletion of BDH1 leads to acetoin accumulation and reduced 2,3-butanediol production.

Gene Ontology: alcohol metabolic process (GO:0006066); alcohol metabolic process (GO:0006066); catalytic complex (GO:1902494); (R,R)-butanediol dehydrogenase activity (GO:0000721)

Components:
1. zinc(2+) (CHEBI:29105), 4 copies
2. BDH1 ((R,R)-butanediol dehydrogenase, UniProt P39714), 2 copies

EC: 1.1.1.4
Rhea reactions: RHEA:24340
Evidence: biological system reconstruction evidence based on inference from background scientific knowledge used in manual assertion (ECO:0005547)
References: PMID 19966022, PMID 10938079